Automatic matches of the figure's words to Homo sapiens gene names (unchecked): MAPK3, MAPKAPK2, MAPK1, MAPK8, MAPK12, STAT3, MAPK9, MAPK10, MAPK13, MAP2K3, MAP2K1, MAP2K2, APOL1, MAPK11, MAPK14, MAP2K7, MAP2K6, MAP2K4

Caption: A model of G1 or G2 APOL1-induced cytotoxicity mediated by K+ efflux and activation of SAPK signaling. APOL1 proteins form K+-permeable cation-selective pores in the plasma membrane. Pores formed by G1 or G2 mediate increased efflux of intracellular K+, leading to depletion of intracellular K+ and resulting in activation of p38, JNK, and ERK MAPKs. The aberrantly activated SAPKs (p38 and JNK) cause cell toxicity and death likely via their downstream effectors. Down-regulation of GP130-STAT3 signaling is a downstream consequence of activated p38 MAPK. However, the direct contribution of the GP130-STAT pathway in the pathogenesis of G1 or G2 APOL1 cytotoxicity is yet to be determined. Apparent cytoplasmic swelling results from influx of Na+ (likely G1 or G1 APOL1-related), with accompanying Cl− and H20. G1 or G2 APOL1-induced autophagy occurs independently of K+ efflux and does not seem to contribute to G1 or G2 APOL1-induced death of HEK293 cells.
Paper: APOL1 kidney disease risk variants cause cytotoxicity by depleting cellular potassium and inducing stress-activated protein kinases. Opeyemi A. Olabisi, et al. Proc Natl Acad Sci U S A. 2016 Jan 26;113(4):830-837. PMC4743809, F8
Pathway figure: G1 or G2 APOL1-induced cytotoxicity mediated by K+ efflux and activation of SAPK signaling
